# BLTP3B
Organism: Homo sapiens
Identifier: A0JNW5
Protein name: Bridge-like lipid transfer protein family member 3B

Regulation collected from pathway and interaction resources:
AR (Androgen receptor) regulates transcription of BLTP3B [HTRIdb; PMID 20610535]
E2F4 (Transcription factor E2F4) regulates transcription of BLTP3B [HTRIdb; PMID 17531812]
FOXP3 (Forkhead box protein P3) regulates transcription of BLTP3B [HTRIdb; PMID 20554955]

Intercellular roles and location: intracellular